Protein: VANGL2 (VANGL planar cell polarity protein 2)
Species: Homo sapiens
Database: PhosphoSitePlus regulatory sites
Protein type: Adaptor/scaffold; Membrane protein, integral; Membrane protein, multi-pass
UniProt: Q9ULK5

Modified sites with a known effect (1):
- S520 phosphorylation: MRLQSETsV______ | domain Strabismus | function: molecular association, regulation | protein binding: SYNJ2BP (induced) | PMID 38142947
